Stx1a SNARE complex assembly (rat)
GO-CAM causal activity model. Organism: Rattus norvegicus.
Gene products: Stx1a, Stxbp1, Vamp2

Steps, upstream to downstream:
1. protein carrier activity, enabled by Stx1a [direct assay: PMID 12093152]
   input: Stxbp1 [PMID 12093152]
   directly negatively regulates (-) step 2 (Vamp2 SNARE binding) [direct assay: PMID 12093152]

2. SNARE binding, enabled by Vamp2 [physical interaction: PMID 9030619]
   part of: SNARE complex assembly [PMID 9030619]

3. SNARE binding, enabled by Stxbp1 [mutant phenotype: PMID 24532794]
   input: Vamp2 [PMID 24532794]
   part of: positive regulation of synaptic vesicle priming [PMID 24532794]
Other statements:
- SNAP receptor activity (part of membrane fusion) [physical interaction: PMID 22810233]